APOBEC3F
Organism: Homo sapiens
Identifier: Q8IUX4
Protein name: DNA dC->dU-editing enzyme APOBEC-3F

Regulation collected from pathway and interaction resources:
1. Transcription factors without a cited paper, each regulates transcription of APOBEC3F: IRF3 [ARACNe-GTEx, HOCOMOCO, KEGG, DoRothEA confidence B]
2. 7SL acts on APOBEC3F [LncRNADisease; PMID 18067920]
3. Binding partners, no direction known: APOBEC3F [DIP, HINT; PMID 23685212, 24185281, 26537685, 27139641, 29191651]

Intercellular roles and location: intracellular